(1R)-Hydroxy-(2R)-N-acetyl-L-cysteinyl-1,2-dihydronaphthalene
KEGG compound C14796

Properties:
- Formula: C15H17NO4S
- Exact mass: 307.0878
- Mol weight: 307.37

Reactions:
- (1R)-Hydroxy-(2R)-glutathionyl-1,2-dihydronaphthalene <=> (1R)-Hydroxy-(2R)-N-acetyl-L-cysteinyl-1,2-dihydronaphthalene (R07005)

Pathways:
- Metabolism of xenobiotics by cytochrome P450 (map00980)

Cross-references:
- PubChem: 17395794
- ChEBI: 33994
- NIKKAJI: J564.066K
